Pathway figure: ChREBP regulates fructolytic gene expression
Paper: The Role of Carbohydrate Response Element Binding Protein in Intestinal and Hepatic Fructose Metabolism. Katsumi Iizuka. Nutrients. 2017 Feb;9(2):181. PMC5331612, Figure 1
Candidate Homo sapiens genes, from OCR of the figure and alias matching: KHK, TKFC, PKLR, FASN

Caption: ChREBP regulates fructolytic gene expression. Fructose is transported by GLUT5 and metabolized by ketohexokinase, aldolase B, and triokinase. Dihydroxyacetone phosphate and glyceraldehyde-3-phosphate enter into the glycolytic or gluconeogenic pathway. * Genes are regulated by ChREBP [,,,,]. Khk, ketohexokinase; G6pc, glucose-6-phosphatase catalytic subunit; Aldb, aldolase B; Pklr, pyruvate kinase, liver and reticulocyte type; Acc, acetyl coA carboxylase; Fasn, fatty acid synthase; Tkfc, triokinase; ChREBP, carbohydrate response element binding protein; GLUT2, glucose transporter 2; GLUT5, glucose transporter 5; DHAP, Dihydroxyacetone phosphate; ATP, adenosine triphosphate; ADP, adenosine diphosphate; AMP, adenosine monophosphate.
